Organism: Homo sapiens

Regulation collected from pathway and interaction resources:
FOXP3 (Forkhead box protein P3) regulates transcription of [this gene product] [HTRIdb; PMID 20554955]
RBPJ (Recombining binding protein suppressor of hairless) represses transcription of [this gene product] [TFactS; PMID 15979417]
Binding partners, no direction known: APPBP2 [HuRI, IntAct; PMID 25416956, 32296183]; [this gene product] [HINT, HPRD; PMID 14718533, 29809153, 31022181]

Intercellular roles and location: intracellular, ion channel, peripheral, plasma membrane, receptor, transmembrane, transporter

Target: CLCN1
Identifier: P35523
Protein name: Chloride channel protein 1